Organism: Homo sapiens

## Subunits
Endophilin-A1 (SH3GL2, UniProt Q99962). Implicated in synaptic vesicle endocytosis. May recruit other proteins to membranes with high curvature.
SH3 domain-containing kinase-binding protein 1 (SH3KBP1, UniProt Q96B97). Adapter protein involved in regulating diverse signal transduction pathways. Involved in the regulation of endocytosis and lysosomal degradation of ligand-induced receptor tyrosine kinases, including EGFR and MET/hepatocyte growth factor receptor, through a association with CBL and endophilins. The association with CBL, and thus the receptor internalization, may inhibited by an interaction with PDCD6IP and/or SPRY2. Involved in regulation of ligand-dependent endocytosis of the IgE receptor. Attenuates phosphatidylinositol 3-kinase activity by interaction with its regulatory subunit (By similarity). May be involved in regulation of cell adhesion; promotes the interaction between TTK2B and PDCD6IP. May be involved in the regulation of cellular stress response via the MAPK pathways through its interaction with MAP3K4. Is involved in modulation of tumor necrosis factor mediated apoptosis. Plays a role in the regulation of cell morphology and cytoskeletal organization. Required in the control of cell shape and migration.

Enzyme or complex: CIN85-SH3GL2 complex